Organism: Halalkalibacterium halodurans (strain ATCC BAA-125 / DSM 18197 / FERM 7344 / JCM 9153 / C-125) (Bacillus halodurans)

Regulator: Arginine repressor, gene argR (BH2777), UniProt Q9K973
  Location: Cytoplasm
  Function: Regulates arginine biosynthesis genes.

Sub-pathway: L-ornithine and N-acetyl-L-glutamate from L-glutamate and N(2)-acetyl-L-ornithine (cyclic)
Step 1 of 1: Arginine biosynthesis bifunctional protein ArgJ, gene argJ (BH2899), UniProt Q9K8V3, EC 2.3.1.35, 2.3.1.1
  N(2)-acetyl-L-ornithine + L-glutamate = N-acetyl-L-glutamate + L-ornithine [RHEA:15349]
  L-glutamate + acetyl-CoA = N-acetyl-L-glutamate + CoA + H(+) [RHEA:24292]
  Regulation: Feedback inhibition by L-ornithine.
  Location: Cytoplasm
  Evidence for the pathway: by sequence model

Sub-pathway: N(2)-acetyl-L-ornithine from L-glutamate
Step 1 of 4: Arginine biosynthesis bifunctional protein ArgJ, gene argJ (BH2899), UniProt Q9K8V3, EC 2.3.1.35, 2.3.1.1
  N(2)-acetyl-L-ornithine + L-glutamate = N-acetyl-L-glutamate + L-ornithine [RHEA:15349]
  L-glutamate + acetyl-CoA = N-acetyl-L-glutamate + CoA + H(+) [RHEA:24292]
  Regulation: Feedback inhibition by L-ornithine.
  Location: Cytoplasm
  Evidence for the pathway: by sequence model
Step 2 of 4: Acetylglutamate kinase, gene argB (BH2898), UniProt Q9K8V4, EC 2.7.2.8
  N-acetyl-L-glutamate + ATP = N-acetyl-L-glutamyl 5-phosphate + ADP [RHEA:14629]
  Location: Cytoplasm
  Function: Catalyzes the ATP-dependent phosphorylation of N-acetyl-L-glutamate.
  Evidence for the pathway: by sequence model
Step 3 of 4: N-acetyl-gamma-glutamyl-phosphate reductase, gene argC (BH2900), UniProt Q9K8V2, EC 1.2.1.38
  N-acetyl-L-glutamate 5-semialdehyde + phosphate + NADP(+) = N-acetyl-L-glutamyl 5-phosphate + NADPH + H(+) [RHEA:21588]
  Location: Cytoplasm
  Function: Catalyzes the NADPH-dependent reduction of N-acetyl-5-glutamyl phosphate to yield N-acetyl-L-glutamate 5-semialdehyde.
  Evidence for the pathway: by sequence model
Step 4 of 4: Acetylornithine aminotransferase, gene argD (BH2897), UniProt Q9K8V5, EC 2.6.1.11
  N(2)-acetyl-L-ornithine + 2-oxoglutarate = N-acetyl-L-glutamate 5-semialdehyde + L-glutamate [RHEA:18049]
  Cofactors: pyridoxal 5'-phosphate
  Location: Cytoplasm
  Evidence for the pathway: by sequence model

Sub-pathway: carbamoyl phosphate from bicarbonate
Step 1 of 1: Carbamoyl phosphate synthase arginine-specific small chain, gene carA (BH2896), UniProt Q9K8V6, EC 6.3.5.5
  hydrogencarbonate + L-glutamine + 2 ATP + H2O = carbamoyl phosphate + L-glutamate + 2 ADP + phosphate + 2 H(+) [RHEA:18633]
  L-glutamine + H2O = L-glutamate + NH4(+) [RHEA:15889]
  Function: Small subunit of the glutamine-dependent carbamoyl phosphate synthetase (CPSase). CPSase catalyzes the formation of carbamoyl phosphate from the ammonia moiety of glutamine, carbonate, and phosphate donated by ATP, constituting the first step of the biosynthetic pathway leading to arginine and/or urea. The small subunit (glutamine amidotransferase) binds and cleaves glutamine to supply the large subunit with the substrate ammonia.
  Evidence for the pathway: by sequence model
Step 1 of 1: Carbamoyl phosphate synthase arginine-specific large chain, gene carB (BH2895), UniProt Q9K8V7, EC 6.3.4.16, 6.3.5.5
  hydrogencarbonate + L-glutamine + 2 ATP + H2O = carbamoyl phosphate + L-glutamate + 2 ADP + phosphate + 2 H(+) [RHEA:18633]
  hydrogencarbonate + NH4(+) + 2 ATP = carbamoyl phosphate + 2 ADP + phosphate + 2 H(+) [RHEA:18029]
  Cofactors: Mg(2+), Mn(2+)
  Function: Large subunit of the glutamine-dependent carbamoyl phosphate synthetase (CPSase). CPSase catalyzes the formation of carbamoyl phosphate from the ammonia moiety of glutamine, carbonate, and phosphate donated by ATP, constituting the first step of the biosynthetic pathway leading to arginine and/or urea. The large subunit (synthetase) binds the substrates ammonia (free or transferred from glutamine from the small subunit), hydrogencarbonate and ATP and carries out an ATP-coupled ligase reaction, activating hydrogencarbonate by forming carboxy phosphate which reacts with ammonia to form carbamoyl phosphate.
  Evidence for the pathway: by sequence model
Step 1 of 1: Carbamoyl phosphate synthase pyrimidine-specific large chain, gene pyrAB (BH2536), UniProt Q9K9V9, EC 6.3.4.16, 6.3.5.5
  hydrogencarbonate + L-glutamine + 2 ATP + H2O = carbamoyl phosphate + L-glutamate + 2 ADP + phosphate + 2 H(+) [RHEA:18633]
  hydrogencarbonate + NH4(+) + 2 ATP = carbamoyl phosphate + 2 ADP + phosphate + 2 H(+) [RHEA:18029]
  Cofactors: Mg(2+), Mn(2+)
  Function: Small subunit of the glutamine-dependent carbamoyl phosphate synthetase (CPSase). CPSase catalyzes the formation of carbamoyl phosphate from the ammonia moiety of glutamine, carbonate, and phosphate donated by ATP, constituting the first step of the biosynthetic pathway leading to pyrimidine nucleotides. The large subunit (synthetase) binds the substrates ammonia (free or transferred from glutamine from the small subunit), hydrogencarbonate and ATP and carries out an ATP-coupled ligase reaction, activating hydrogencarbonate by forming carboxy phosphate which reacts with ammonia to form carbamoyl phosphate.
  Evidence for the pathway: by sequence model

Sub-pathway: L-arginine from L-ornithine and carbamoyl phosphate
Step 1 of 3: Ornithine carbamoyltransferase, gene argF (BH2894), UniProt Q9K8V8, EC 2.1.3.3
  carbamoyl phosphate + L-ornithine = L-citrulline + phosphate + H(+) [RHEA:19513]
  Location: Cytoplasm
  Evidence for the pathway: by sequence model
Step 2 of 3: Argininosuccinate synthase, gene argG (BH3187), UniProt Q9K820, EC 6.3.4.5
  L-citrulline + L-aspartate + ATP = 2-(N(omega)-L-arginino)succinate + AMP + diphosphate + H(+) [RHEA:10932]
  Location: Cytoplasm
  Evidence for the pathway: by sequence model
Step 3 of 3: Argininosuccinate lyase, gene argH (BH3186), UniProt Q9K821, EC 4.3.2.1
  2-(N(omega)-L-arginino)succinate = fumarate + L-arginine [RHEA:24020]
  Location: Cytoplasm
  Evidence for the pathway: by sequence model

Pathway: L-arginine biosynthesis (amino-acid biosynthesis) in Halalkalibacterium halodurans (strain ATCC BAA-125 / DSM 18197 / FERM 7344 / JCM 9153 / C-125) (Bacillus halodurans).
